Organism: Homo sapiens

Ligands in cell-cell communication lists:
- FAM3D (Protein FAM3D): listed by NicheNet v1; predicted
- PKD1 (Polycystin-1): listed by NicheNet v1; predicted

Receptor: PKD2
Protein name: Polycystin-2